Ahsa1: innate immunity interactions
Curated in InnateDB. Organism: Mus musculus.

- Eed interacts with Ahsa1 (physical association). coimmunoprecipitation, stem cell, embryo, PMID 24457600; affinity chromatography technology, PMID 24457600